# Desmosome maturation
KEGG network element N02008, Homo sapiens
Type: Reference

## Definition
DSC/DSG == DSC/DSG -> (PKP+JUP) -> DSP -> (KRT1/2,DES,VIM)

## Steps
Step 1: DSC/DSG (((DSC1, DSC2, DSC3), (DSG1, DSG2, DSG3, DSG4))) forms a complex with DSC/DSG.
Step 2: DSC/DSG activates (PKP+JUP) ((PKP1, PKP2, PKP3)+JUP).
Step 3: (PKP+JUP) activates DSP.
Step 4: DSP activates (KRT1/2,DES,VIM) (KRT1, KRT2, DES, VIM).

## Genes
* DSC1; desmocollin 1 (GeneID 1823)
* DSC2; desmocollin 2 (GeneID 1824)
* DSC3; desmocollin 3 (GeneID 1825)
* DSG1; desmoglein 1 (GeneID 1828)
* DSG2; desmoglein 2 (GeneID 1829)
* DSG3; desmoglein 3 (GeneID 1830)
* DSG4; desmoglein 4 (GeneID 147409)
* PKP1; plakophilin 1 (GeneID 5317)
* PKP2; plakophilin 2 (GeneID 5318)
* PKP3; plakophilin 3 (GeneID 11187)
* JUP; junction plakoglobin (GeneID 3728)
* DSP; desmoplakin (GeneID 1832)
* KRT1; keratin 1 (GeneID 3848)
* KRT2; keratin 2 (GeneID 3849)
* DES; desmin (GeneID 1674)
* VIM; vimentin (GeneID 7431)

## Network maps
* Cadherin signaling (nt06549)

## Pathways
* Cadherin signaling (hsa04519)

## References
* Cheng X et al. Desmosomal cell adhesion in mammalian development. Eur J Cell Biol 84:215-23 (2005) PMID:15819402
* Dusek RL and Attardi LD. Desmosomes: new perpetrators in tumour suppression. Nat Rev Cancer 11:317-23 (2011) PMID:21508970
